Operon: ispDF
Species: Escherichia coli K-12 MG1655
Database: RegulonDB 14.5
Location: 2871301-2872490, reverse strand
Promoter sequences: the transcription start is the capital letter

Genes in order:
1. ispD (b2747): 2-C-methyl-D-erythritol 4-phosphate cytidylyltransferase
2. ispF (b2746): 2-C-methyl-D-erythritol 2,4-cyclodiphosphate synthase

Transcription units:
- ispD, ispF. Weak evidence.
